Reaction: deoxyviolaceinate + H(+) + O2 = CO2 + deoxyviolacein + H2O
Mass and charge balanced.
Compounds:
- deoxyviolaceinate (MNXM1372603; chebi:90910), C21H14N3O3, charge -1, SMILES O=C([O-])C1=C(C2=C(O)NC3=C2C=CC=C3)C=C(C2=CNC3=C2C=CC=C3)N1
- H(+) (MNXM1; mnx:PROTON), H, charge 1, SMILES [H+]
- O2 (MNXM735438; chebi:15379), O2, charge 0, SMILES O=O
- CO2 (MNXM13; chebi:16526), CO2, charge 0, SMILES O=C=O
- deoxyviolacein (MNXM98206; chebi:131915), C20H13N3O2, charge 0, SMILES O=C1NC(C2=CNC3=C2C=CC=C3)=C/C1=C1\C(=O)NC2=C1C=CC=C2
- H2O (WATER; mnx:WATER), H2O, charge 0, SMILES [H]O[H]

The same reaction in each source database:
- KEGG: Deoxyviolaceinic acid + Oxygen <=> Deoxyviolacein + CO2 + H2O
- MetaCyc: deoxyviolaceinate + dioxygen + H+ => deoxyviolacein + CO2 + H2O
- Rhea: deoxyviolaceinate + O2 + H(+) = deoxyviolacein + CO2 + H2O

Names: violacein synthase
EC numbers: 1.14.13.224 (violacein synthase)
Source identifiers: KEGG R11133, MetaCyc RXN-13345, Rhea 49744
MetaNetX MNXR196423
